enabled by BUD32 Scer
GO-CAM causal activity model. Organism: Saccharomyces cerevisiae S288C.
Gene products: BUD32

Activities:
1. ATP hydrolysis activity, enabled by BUD32 [direct assay, mutant phenotype: PMID 36416748]
   part of: telomere maintenance [PMID 36416748]